Ubiquitin-conjugating enzyme E2 L3 (gene UBE2L3, UniProt Q3MHP1, BMDBP00969)

Organism: Bos taurus
Type: enzyme
EC: 2.3.2.23
General function: Involved in ATP binding
Specific function: Ubiquitin-conjugating enzyme E2 that specifically acts with HECT-type and RBR family E3 ubiquitin-protein ligases. Does not function with most RING-containing E3 ubiquitin-protein ligases because it lacks intrinsic E3-independent reactivity with lysine: in contrast, it has activity with the RBR family E3 enzymes, such as PRKN and ARIH1, that function like function like RING-HECT hybrids. Accepts ubiquitin from the E1 complex and catalyzes its covalent attachment to other proteins. In vitro catalyzes 'Lys-11'-linked polyubiquitination. Involved in the selective degradation of short-lived and abnormal proteins. Down-regulated during the S-phase it is involved in progression through the cell cycle. Regulates nuclear hormone receptors transcriptional activity. May play a role in myelopoiesis.

Pathways
Protein modification; Protein ubiquitination

Associated metabolites
L-Lysine